Reaction: 5-methylbenzimidazolyl cobamide 5'-phosphate + H2O = 5-methylbenzimidazolyl cobamide + phosphate
Mass and charge balanced.
Compounds:
- 5-methylbenzimidazolyl cobamide 5'-phosphate (MNXM818822; seedM:cpd33637), C71H96CoN18O20P2, charge -3, SMILES CC1=CC=C2C(=C1)N1C=[N+]2[C@H]2O[C@H](COP(=O)([O-])[O-])[C@@H](OP(=O)([O-])O[C@H](C)CNC(=O)CC[C@@]3(C)C4=C(C)C5=[N+]6C(=CC7=C(CCC(N)=O)[C@](C)(CC(N)=O)C8=C(C)C9=[N+]%10[C@@](C)([C@@H]([C@@H]3CC(N)=O)N4[Co-3]16%10(C[C@H]1O[C@@H](N3C=NC4=C(N)N=CN=C43)[C@H](O)[C@@H]1O)N78)[C@@](C)(CC(N)=O)[C@@H]9CCC(N)=O)C(C)(C)[C@@H]5CCC(N)=O)[C@H]2O
- H2O (WATER; mnx:WATER), H2O, charge 0, SMILES [H]O[H]
- 5-methylbenzimidazolyl cobamide (MNXM818828; seedM:cpd35386), C71H97CoN18O17P, charge -1, SMILES CC1=CC=C2C(=C1)N1C=[N+]2[C@H]2O[C@H](CO)[C@@H](OP(=O)([O-])O[C@H](C)CNC(=O)CC[C@@]3(C)C4=C(C)C5=[N+]6C(=CC7=C(CCC(N)=O)[C@](C)(CC(N)=O)C8=C(C)C9=[N+]%10[C@@](C)([C@@H]([C@@H]3CC(N)=O)N4[Co-3]16%10(C[C@H]1O[C@@H](N3C=NC4=C(N)N=CN=C43)[C@H](O)[C@@H]1O)N78)[C@@](C)(CC(N)=O)[C@@H]9CCC(N)=O)C(C)(C)[C@@H]5CCC(N)=O)[C@H]2O
- phosphate (MNXM9; chebi:43474), HO4P, charge -2, SMILES [H]OP(=O)([O-])[O-]

The same reaction in each source database:
- MetaCyc: Coalpha-[alpha-(5-methylbenzimidazolyl)]-Cobeta-adenosylcobamide 5'-phosphate + H2O => Coalpha-[alpha-(5-methylbenzimidazolyl)]-Cobeta-adenosylcobamide + phosphate
- ModelSEED: H2O + 5-methylbenzimidazolyl cobamide 5'-phosphate = Phosphate + 5-methylbenzimidazolyl cobamide

Names: adenosylcobalamin/alpha-ribazole phosphatase
EC numbers: 3.1.3.73 (adenosylcobalamin/alpha-ribazole phosphatase)
Source identifiers: MetaCyc RXN-19324, ModelSEED rxn47805
MetaNetX MNXR187648
